A KEGG ortholog group

Reactions catalysed
Phosphatidylcholine + H2O <=> Phosphatidate + Choline (R01310)
Phosphatidylethanolamine + H2O <=> Ethanolamine + Phosphatidate (R02051)
O-1-Alk-1-enyl-2-acyl-sn-glycero-3-phosphoethanolamine + H2O <=> 2-Acyl-1-(1-alkenyl)-sn-glycero-3-phosphate + Ethanolamine (R07385)

Pathways
Glycerophospholipid metabolism (map00564)
Ether lipid metabolism (map00565)
Metabolic pathways (map01100)
Biosynthesis of secondary metabolites (map01110)

Diseases
Spinocerebellar ataxia (SCA) (H00063)
Systemic lupus erythematosus (H00080)

Functional classification
KEGG Orthology (KO) > Brite Hierarchies > Protein families: genetic information processing > Membrane trafficking
Enzymes > 3. Hydrolases > 3.1  Acting on ester bonds > 3.1.4  Phosphoric-diester hydrolases > 3.1.4.4  phospholipase D
Membrane trafficking > Exocytosis > Calcium ion-dependent exocytosis > Phospholipases

This ortholog is phospholipase D3/4.
KEGG ortholog K16860
Symbol: PLD3_4
EC: 3.1.4.4

Genes in model organisms
Homo sapiens (human): PLD4, PLD3
Mus musculus (house mouse): Pld4, Pld3
Drosophila melanogaster (fruit fly): CG43345, Pld3
Caenorhabditis elegans (nematode): F09G2.8, T05C3.6
Rattus norvegicus (rat): Pld3, Pld4
Danio rerio (zebrafish): pld3
Oryza sativa japonica (Japanese rice): 4341683

Cross-references
GO: 0004630

References
Cao JX et al. A human homolog of the vaccinia virus HindIII K4L gene is a member of the phospholipase D superfamily. Virus Res 48:11-8 (1997) PMID:9140189
Osisami M et al. A role for phospholipase D3 in myotube formation. PLoS One 7:e33341 (2012) doi:10.1371/journal.pone.0033341
